Pathway figure: Gene repertoire for sterol biosynthesis in unicellular holozoans
Paper: Sterol metabolism in the filasterean Capsaspora owczarzaki has features that resemble both fungi and animals. Sebastián R. Najle, et al. Open Biol. 2016 Jul;6(7):160029. PMC4967820, Figure 2
Candidate Homo sapiens genes, from OCR of the figure and alias matching: SMO, SQLE, TM7SF2, NSDHL, HSD17B7, ERG28, EBP, DHCR7, DHCR24

Caption: Gene repertoire for sterol biosynthesis in unicellular holozoans. The canonical ergosterol synthesis pathway of fungi and cholesterol synthesis pathway of vertebrates are detailed (blue and red boxes, respectively), with the enzymes involved in each step indicated. Bullets indicate the presence of homologues for the corresponding enzymes in the C. owczarzaki and/or M. brevicollis genomes, for comparison. Coloured bullets indicate homologues of proteins that are considered exclusive either of fungal (blue) or vertebrate (red) clades. The Rieske sterol C7-desaturase is shown apart as it is not involved, as far as is known, in de novo sterol synthesis.
